A human signalling or metabolic network element (an asterisk marks a variant)

[Definition]
Dopamine -- DBH -> Noradrenaline -- PNMT -> Adrenaline -- COMT >> MAO -> MHPG

[Steps]
1) Dopamine is converted or moved to Noradrenaline (L-Noradrenaline) by DBH.
2) Noradrenaline is converted or moved to Adrenaline (L-Adrenaline) by PNMT.
3) Adrenaline is converted or moved to MHPG (3-Methoxy-4-hydroxyphenylglycolaldehyde) by COMT, then MAO (MAOA, MAOB).

[Metabolites]
Dopamine (C03758)
L-Noradrenaline (C00547)
L-Adrenaline (C00788)
3-Methoxy-4-hydroxyphenylglycolaldehyde (C05583)

[Genes]
DBH; dopamine beta-hydroxylase (GeneID 1621)
PNMT; phenylethanolamine N-methyltransferase (GeneID 5409)
COMT; catechol-O-methyltransferase (GeneID 1312)
MAOA; monoamine oxidase A (GeneID 4128)
MAOB; monoamine oxidase B (GeneID 4129)

This network is Dopamine/Adrenaline metabolism in presynaptic neuron.
KEGG network element N01919, Homo sapiens
Type: Reference

[Network maps]
Neuroactive ligand signaling (nt06544)

[Pathways]
Tyrosine metabolism (hsa00350)

[References]
Nimgampalle M et al. Neurotransmitter systems in the etiology of major neurological disorders: Emerging insights and therapeutic implications. Ageing Res Rev 89:101994 (2023) doi:10.1016/j.arr.2023.101994
Montoya A et al. The noradrenergic paradox: implications in the management of depression and anxiety. Neuropsychiatr Dis Treat 12:541-57 (2016) doi:10.2147/NDT.S91311
Holland N et al. The role of noradrenaline in cognition and cognitive disorders. Brain 144:2243-2256 (2021) doi:10.1093/brain/awab111
